Pathway figure: KEGG NF-kappa B signaling pathway—Homo sapiens (human)
Paper: NFKB1 as a key player in Tumor biology: from mechanisms to therapeutic implications. Zixuan Song, et al. Cell Biol Toxicol. 2025 Jan 11;41(1). PMC11724797, F17
Possible Homo sapiens genes, matched automatically to the figure's text: LAT, ATM, BLNK, SYK, BCR, LYN, MYD88, TRAF6, TRADD, CYLD, EDAR, TRIM25, MT-CO2, XIAP, LBP, CD14, TIRAP, TLR4, NGF, EGF, CNTF, LTA, LTB

Caption: KEGG NF-kappa B signaling pathway—Homo sapiens (human). Note: p50 (in red) corresponds to NFKB1 in the figure
